eicosa-8,11,14-trien-5-ynoic acid
organism not stated, Comparative Toxicogenomics Database, MeSH C025421

Eicosa-8,11,14-trien-5-ynoic acid results in decreased activity of protein:
- ALOX5 (PMID 12582831)
